Left side:
- 2,5-diformylfuran: CHEBI:83385; formula C6H4O3, charge 0; SMILES O=Cc1ccc(C=O)o1
- H2O [water]: CHEBI:15377; formula H2O, charge 0; SMILES O
Right side:
- 2-(dihydroxymethyl)-5-formylfuran: CHEBI:83386; formula C6H6O4, charge 0; SMILES O=Cc1ccc(C(O)O)o1
Reaction SMILES (left to right): [H]C(=O)C1=CC=C(C([H])=O)O1.[H]O[H]>>[H]C(=O)C1=CC=C(C(O)O)O1
Status: approved, chemically balanced.

Literature: PMID:24802551, PMID:24271187

These participants make up RHEA:43508: 2,5-diformylfuran + H2O = 2-(dihydroxymethyl)-5-formylfuran
Cross-references: MetaCyc RXN-15852; KEGG R10854
Comment: This reaction can occur spontaneously, no enzyme is required. RHEA:43508 part of RHEA:32683.
